Synechococcus elongatus PCC 7942: enzymatic reactions outside pathways, EC 3.7

Source: SynelCyc

Reactions:
- cis,cis-2-hydroxy-6-oxohepta-2,4-dienoate + H2O <=> H+ + 2-oxopent-4-enoate + acetate (EC 3.7.1; 2-OH-6-OXOHEPTA-2-4-DIENOATE-HYDR-RXN)
   enzyme: 2-hydroxy-6-oxohepta-24-dienoate hydrolase, encoded by todF (SYNPCC7942_2284)
- (2Z,4E)-2-hydroxy-6-oxohexa-2,4-dienoate + H2O <=> 2-oxopent-4-enoate + H+ + formate (EC 3.7.1.9; 3.7.1.9-RXN)
   enzyme: 2-hydroxy-6-oxohepta-24-dienoate hydrolase, encoded by todF (SYNPCC7942_2284)
